Pathway: lipoprotein biosynthesis (diacylglyceryl transfer)
Organism: Synechococcus sp. (strain ATCC 27144 / PCC 6301 / SAUG 1402/1) (Anacystis nidulans)

Class: Protein modification

Member: Phosphatidylglycerol--prolipoprotein diacylglyceryl transferase, gene lgt (syc0320_d), UniProt Q5N5A8, EC 2.5.1.145
  L-cysteinyl-[prolipoprotein] + a 1,2-diacyl-sn-glycero-3-phospho-(1'-sn-glycerol) = an S-1,2-diacyl-sn-glyceryl-L-cysteinyl-[prolipoprotein] + sn-glycerol 1-phosphate + H(+) [RHEA:56712]
  Location: Cell inner membrane; Multi-pass membrane protein
  Function: Catalyzes the transfer of the diacylglyceryl group from phosphatidylglycerol to the sulfhydryl group of the N-terminal cysteine of a prolipoprotein, the first step in the formation of mature lipoproteins.
  Evidence for the pathway: by sequence model
